A biochemical reaction

## Equation
3-Phospho-D-glyceroyl phosphate + D-Glucose 1-phosphate <=> 3-Phospho-D-glycerate + alpha-D-Glucose 1,6-bisphosphate

## Compounds
  D-Glucose 1-phosphate (C00103, C6H13O9P)
  3-Phospho-D-glycerate (C00197, C3H7O7P)
  3-Phospho-D-glyceroyl phosphate (C00236, C3H8O10P2)
  alpha-D-Glucose 1,6-bisphosphate (C01231, C6H14O12P2)

## Substrate-product pairs
  D-Glucose 1-phosphate / alpha-D-Glucose 1,6-bisphosphate (RC00017)
  3-Phospho-D-glycerate / 3-Phospho-D-glyceroyl phosphate (RC00043)

## Pathways
  Starch and sucrose metabolism (map00500)
  Metabolic pathways (map01100)

The reaction described above: 3-phospho-D-glyceroyl-phosphate:alpha-D-glucose-1-phosphate 6-phosphotransferase
KEGG reaction R01660

## Enzymes
  glucose-1,6-bisphosphate synthase (EC 2.7.1.106)

## Orthologs
  glucose-1,6-bisphosphate synthase (PGM2L1, K11809): human PGM2L1

## Cross-references
  RHEA: 16772
